2-Polyprenylphenol (cpd12780) in ModelSEED biochemistry

formula C16H22O, charge 0, mass 230.0

KEGG C05807

Formed in:
- 2 5-Hydroxy-2-polyprenylphenol <=> O2 + 2 2-Polyprenylphenol (rxn05768)
Consumed in:
- 2-Polyprenylphenol <=> 4-Hydroxy-3-polyprenylbenzoate (rxn06830)
- CO2 + 2-Polyprenylphenol <=> H+ + 4-Hydroxy-3-polyprenylbenzoate (rxn11642, EC 4.1.1.-)
- NADPH + O2 + H+ + 2-Polyprenylphenol <=> H2O + NADP + 3-Polyprenylcatechol (rxn14385)